Estramustine
Mus musculus, Comparative Toxicogenomics Database, MeSH D004961

Interactions in context:
- Estramustine inhibits the reaction [Tetrachlorodibenzodioxin results in increased expression of CYP1A1 mRNA] (PMID 11602686)
